A KEGG ortholog group

Reactions catalysed
10-Deacetylbaccatin III + Acetyl-CoA <=> Baccatin III + CoA (R06311)

Pathways
Diterpenoid biosynthesis (map00904)
Metabolic pathways (map01100)
Biosynthesis of secondary metabolites (map01110)

Functional classification
Enzymes > 2. Transferases > 2.3  Acyltransferases > 2.3.1  Transferring groups other than aminoacyl groups > 2.3.1.167  this ortholog

Name of this ortholog: 10-deacetylbaccatin III 10-O-acetyltransferase
KEGG ortholog K12926
Symbol: DBAT
EC: 2.3.1.167

Cross-references
GO: 0050643

References
Walker K and Croteau R. Molecular cloning of a 10-deacetylbaccatin III-10-O-acetyl transferase cDNA from Taxus and functional expression in Escherichia coli. Proc Natl Acad Sci U S A 97:583-7 (2000) doi:10.1073/pnas.97.2.583
